Organism: Oryza sativa

Steps in order:

(1) Conversion of arginine to ornithine
H2O + L-Arg -> Urea + L-Orn
Takes place in: mitochondrial matrix
Catalyst: Arginase (ARG1), arginase activity (EC 3.5.3.1)
Where:
  L-Arg = L-argininium(1+)
  L-Orn = L-ornithinium(1+)
Follows, from another pathway: Synthesis of Arginine from L-argininosuccinate
Followed by: step 2

(2) Conversion of ornithine to glutamate g-semialdehyde
L-Orn + 2OG -> L-Glu5S + L-Glu
Takes place in: mitochondrial matrix
Catalyst: Ornithine-oxo-acid-transaminase (OAT), L-ornithine transaminase activity (EC 2.6.1.13)
L-ornithine is converted to L-glutamate gamma-semialdehyde by enzymatic activity of ornithine aminotransferase.
Where:
  2OG = 2-oxoglutarate(2-)
  L-Glu5S = L-glutamic 5-semialdehyde zwitterion
  L-Glu = L-glutamate(1-)
Followed by: step 3

(3) Conversion of glutamate g-semialdehyde to P5C
L-Glu5S -> 1PYR-5COOH + H+ + H2O
Takes place in: mitochondrial matrix
spontaneous reaction
Where:
  1PYR-5COOH = (S)-1-pyrroline-5-carboxylate
Followed by: step 6, step 4

(4) P5C transport
1PYR-5COOH [mitochondrial matrix] -> 1PYR-5COOH [cytosol]
Followed by: step 5

(5) Conversion of P5C to L-Pro
1PYR-5COOH + NAD(P)H + H+ -> L-Pro + NAD(P)+
Takes place in: cytosol
Catalyst: P5C reductase (Os01g0948400), pyrroline-5-carboxylate reductase activity (EC 1.5.1.2)
Pyrroline 5-carboxylate is converted to L-proline by enzymatic activity of pyrroline-5-carboxylate reductase.
Where:
  L-Pro = L-proline zwitterion

(6) Conversion of P5C to glutamate
1PYR-5COOH + NAD+ -> NADH + H+ + L-Glu
Takes place in: mitochondrial matrix
Catalyst: P5C dehydrogenase (Os05g0536400), L-glutamate gamma-semialdehyde dehydrogenase (NAD+) activity (EC 1.2.1.88)

Genes (4): ARG1, OAT, Os01g0948400, Os05g0536400

Pathway: Arginine degradation
Plant Reactome R-OSA-1119289; GO: obsolete L-arginine catabolic process to proline via ornithine (GO:0010121)

Parent pathway: Amino acid biosynthesis

L-arginine is catabolized to L-proline via several enzymatic steps. The first enzyme in pathway Arginase is experimentally well characterized in Arabidopsis and is reported to negatively regulate abiotic stress tolerance. In rice transgene complementation of arginine accumulating loss of function OsARG (LOC_Os04g01590) mutants is reported to restore grain filling and panicle development.
Data source: RiceCyc
Evidence (PubMed): 26300893, 26384087, 26284079, 26217357, 15548746, 23470718, 23378380, 22882555